MNXR185954: reaction in the MetaNetX namespace

Reaction: 2-oxo-3-sulfanylpropanoate (MNXM1214) + an [L-cysteine desulfurase] (MNXM6308) = C15812 (MNXM163766) + pyruvate (MNXM23)
Not balanced or not checked.
Compounds:
- 2-oxo-3-sulfanylpropanoate (MNXM1214; chebi:57678), C3H3O3S, charge -1, SMILES O=C([O-])C(=O)CS
- an [L-cysteine desulfurase] (MNXM6308; metacycM:L-Cysteine-Desulfurases), C3H5NOS*2, charge 0, SMILES [*]N[C@@H](CS)C([*])=O
- C15812 (MNXM163766; seedM:cpd14548)
- pyruvate (MNXM23; chebi:15361), C3H3O3, charge -1, SMILES CC(=O)C(=O)[O-]

The same reaction in each source database:
- ModelSEED rxn44822: Mercaptopyruvate + L-Cysteine-Desulfurases = Pyruvate + C15812
